Candidate Homo sapiens genes, from OCR of the figure and alias matching: TNF, CASP3, RHOA, TF, KRAS

Caption: The signal transduction pathways associated with HMGCR in cancer. HMGCR is crucial in cancer for cholesterol biosynthesis and oncogenic signaling, as its overexpression enhances mevalonate production, facilitating the prenylation of proteins that activate pathways promoting tumor growth and survival
Paper: Emerging roles of the metabolic regulator 3-hydroxy-3-methylglutaryl coenzyme-CoA reductase in human cancers: From biology to therapeutics. Wenfang Li, et al. Genes Dis. 2026 Jul;13(4). PMC13058981, F2
Pathway figure: Signal transduction pathways associated with HMGCR in cancer
